BgrT5 regulon
Bifidobacterium adolescentis ATCC 15703, RegPrecise 3

Biological process: Cellobiose utilization
Regulator family: TetR
Regulator locus tag: BAD_0437
Regulog: BgrT5 - Bifidobacteriaceae
Regulator type: Transcription factor
Size: 1 genes in 1 operons
Method: comparative genomics reconstruction; positions are relative to the first gene's start codon

Regulated operons:
Operon cbpA
  Site: TTATTTATAAGTTTATAAACAA at -107 (score 7.1)
  cbpA (BAD_0439): Cellobiose phosphorylase (EC 2.4.1.20)
